EC 3.5.1.98: histone deacetylase (BRENDA) (part 5 of 9)
Reaction: hydrolysis of an N6-acetyl-lysine residue of a histone to yield a deacetylated histone

Zhang, Y.; Feng, J.; Liu, C.; Zhang, L.; Jiao, J.; Fang, H.; Su, L.; Zhang, X.; Zhang, J.; Li, M.; Wang, B.; Xu, W. Design, synthesis and preliminary activity assay of 1,2,3,4-tetrahydroisoquinoline-3-carboxylic acid derivatives as novel histone deacetylases (HDACs) inhibitors (2010), Bioorg. Med. Chem., 18, 1761-1772.
Organisms: Homo sapiens
Protein: HDAC8 (Q9BY41)
Substrates and products: tert-butyloxycarbonyl-L-Lys(acetyl)-7-amido-4-methylcoumarin + H2O -> tert-butyloxycarbonyl-L-Lys-7-amido-4-methylcoumarin + acetate
Inhibitors (-): (S)-7-(2-(hydroxyamino)-2-oxoethoxy)-N-(4-methoxyphenyl)-1,2,3,4-tetrahydroisoquinoline-3-carboxamide; (S)-7-(2-(hydroxyamino)-2-oxoethoxy)-N-(naphthalen-1-yl)-1,2,3,4-tetrahydroisoquinoline-3-carboxamide; (S)-7-(2-(hydroxyamino)-2-oxoethoxy)-N-m-tolyl-1,2,3,4-tetrahydroisoquinoline-3-carboxamide; (S)-7-(2-(hydroxyamino)-2-oxoethoxy)-N-o-tolyl-1,2,3,4-tetrahydroisoquinoline-3-carboxamide; (S)-7-(2-(hydroxyamino)-2-oxoethoxy)-N-p-tolyl-1,2,3,4-tetrahydroisoquinoline-3-carboxamide; (S)-7-(2-(hydroxyamino)-2-oxoethoxy)-N-pentyl-1,2,3,4-tetrahydroisoquinoline-3-carboxamide; (S)-7-(2-(hydroxyamino)-2-oxoethoxy)-N-phenethyl-1,2,3,4-tetrahydroisoquinoline-3-carboxamide; (S)-7-(2-(hydroxyamino)-2-oxoethoxy)-N-phenyl-1,2,3,4-tetrahydroisoquinoline-3-carboxamide hydrochloride; (S)-benzyl 3-(biphenyl-4-ylcarbamoyl)-7-(2-(hydroxyamino)-2-oxoethoxy)-3,4-dihydroisoquinoline-2(1H)-carboxylate; (S)-benzyl 7-(2-(hydroxyamino)-2-oxoethoxy)-3-(phenethylcarbamoyl)-3,4-dihydroisoquinoline-2(1H)-carboxylate; (S)-benzyl 7-(2-(hydroxyamino)-2-oxoethoxy)-3-(phenylcarbamoyl)-3,4-dihydroisoquinoline-2(1H)-carboxylate; (S)-N-(2,4-dimethylphenyl)-7-(2-(hydroxyamino)-2-oxoethoxy)-1,2,3,4-tetrahydroisoquinoline-3-carboxamide; (S)-N-(3-chloro-4-fluorophenyl)-7-(2-(hydroxyamino)-2-oxoethoxy)-1,2,3,4-tetrahydroisoquinoline-3-carboxamide; (S)-N-(3-chlorophenyl)-7-(2-(hydroxyamino)-2-oxoethoxy)-1,2,3,4-tetrahydroisoquinoline-3-carboxamide; (S)-N-(4-fluorophenyl)-7-(2-(hydroxyamino)-2-oxoethoxy)-1,2,3,4-tetrahydroisoquinoline-3-carboxamide; (S)-N-(biphenyl-4-yl)-7-(2-(hydroxyamino)-2-oxoethoxy)-1,2,3,4-tetrahydroisoquinoline-3-carboxamide; (S)-N-benzyl-7-(2-(hydroxyamino)-2-oxoethoxy)-1,2,3,4-tetrahydroisoquinoline-3-carboxamide hydrochloride; (S)-N-hexyl-7-(2-(hydroxyamino)-2-oxoethoxy)-1,2,3,4-tetrahydroisoquinoline-3-carboxamide; (S)-N-tert -butyl-7-(2-(hydroxyamino)-2-oxoethoxy)-1,2,3,4-tetrahydroisoquinoline-3-carboxamide; (S)-tert-butyl 3-(2,4-dimethylphenylcarbamoyl)-7-(2-(hydroxyamino)-2-oxoethoxy)-3,4-dihydroisoquinoline-2(1H)-carboxylate; (S)-tert-butyl 3-(3-chloro-4-fluorophenylcarbamoyl)-7-(2-(hydroxyamino)-2-oxoethoxy)-3,4-dihydroisoquinoline-2(1H)-carboxylate; (S)-tert-butyl 3-(3-chlorophenylcarbamoyl)-7-(2-(hydroxyamino)-2-oxoethoxy)-3,4-dihydroisoquinoline-2(1H)-carboxylate; (S)-tert-butyl 3-(4-fluorophenylcarbamoyl)-7-(2-(hydroxyamino)-2-oxoethoxy)-3,4-dihydroisoquinoline-2(1H)-carboxylate; (S)-tert-butyl 3-(benzylcarbamoyl)-7-(2-(hydroxyamino)-2-oxoethoxy)-3,4-dihydroisoquinoline-2(1H)-carboxylate; (S)-tert-butyl 3-(biphenyl-4-ylcarbamoyl)-7-(2-(hydroxyamino)-2-oxoethoxy)-3,4-dihydroisoquinoline-2(1H)-carboxylate; (S)-tert-butyl 3-(hexylcarbamoyl)-7-(2-(hydroxyamino)-2-oxoethoxy)-3,4-dihydroisoquinoline-2(1H)-carboxylate; (S)-tert-butyl 3-(tert-butylcarbamoyl)-7-(2-(hydroxyamino)-2-oxoethoxy)-3,4-dihydroisoquinoline-2(1H)-carboxylate; (S)-tert-butyl 7-(2-(hydroxyamino)-2-oxoethoxy)-3-(4-methoxyphenylcarbamoyl)-3,4-dihydroisoquinoline-2(1H)-carboxylate; (S)-tert-butyl 7-(2-(hydroxyamino)-2-oxoethoxy)-3-(mtolylcarbamoyl)-3,4-dihydroisoquinoline-2(1H)-carboxylate; (S)-tert-butyl 7-(2-(hydroxyamino)-2-oxoethoxy)-3-(naphthalen-1-ylcarbamoyl)-3,4-dihydroisoquinoline-2(1H)-carboxylate; (S)-tert-butyl 7-(2-(hydroxyamino)-2-oxoethoxy)-3-(o-tolylcarbamoyl)-3,4-dihydroisoquinoline-2(1H)-carboxylate; (S)-tert-butyl 7-(2-(hydroxyamino)-2-oxoethoxy)-3-(p-tolylcarbamoyl)-3,4-dihydroisoquinoline-2(1H)-carboxylate; (S)-tert-butyl 7-(2-(hydroxyamino)-2-oxoethoxy)-3-(pentylcarbamoyl)-3,4-dihydroisoquinoline-2(1H)-carboxylate; (S)-tert-butyl 7-(2-(hydroxyamino)-2-oxoethoxy)-3-(phenethylcarbamoyl)-3,4-dihydroisoquinoline-2(1H)-carboxylate; (S)-tert-butyl 7-(2-(hydroxyamino)-2-oxoethoxy)-3-(phenylcarbamoyl)-3,4-dihydroisoquinoline-2(1H)-carboxylate; ITF-2357; panobinostat (LBH-589); R306465; SB-939; vorinostat
IC50: 0.00058 mM for (S)-benzyl 7-(2-(hydroxyamino)-2-oxoethoxy)-3-(phenethylcarbamoyl)-3,4-dihydroisoquinoline-2(1H)-carboxylate (in 15 mM Tris-HCl, pH 8.0, at 37°C); 0.001 mM for (S)-tert-butyl 7-(2-(hydroxyamino)-2-oxoethoxy)-3-(4-methoxyphenylcarbamoyl)-3,4-dihydroisoquinoline-2(1H)-carboxylate (in 15 mM Tris-HCl, pH 8.0, at 37°C); 0.00106 mM for (S)-7-(2-(hydroxyamino)-2-oxoethoxy)-N-(naphthalen-1-yl)-1,2,3,4-tetrahydroisoquinoline-3-carboxamide (in 15 mM Tris-HCl, pH 8.0, at 37°C); 0.00117 mM for (S)-tert-butyl 3-(3-chlorophenylcarbamoyl)-7-(2-(hydroxyamino)-2-oxoethoxy)-3,4-dihydroisoquinoline-2(1H)-carboxylate (in 15 mM Tris-HCl, pH 8.0, at 37°C); 0.00129 mM for (S)-tert-butyl 7-(2-(hydroxyamino)-2-oxoethoxy)-3-(phenylcarbamoyl)-3,4-dihydroisoquinoline-2(1H)-carboxylate (in 15 mM Tris-HCl, pH 8.0, at 37°C); 0.00155 mM for (S)-tert-butyl 3-(3-chloro-4-fluorophenylcarbamoyl)-7-(2-(hydroxyamino)-2-oxoethoxy)-3,4-dihydroisoquinoline-2(1H)-carboxylate (in 15 mM Tris-HCl, pH 8.0, at 37°C); 0.00165 mM for (S)-tert-butyl 7-(2-(hydroxyamino)-2-oxoethoxy)-3-(p-tolylcarbamoyl)-3,4-dihydroisoquinoline-2(1H)-carboxylate (in 15 mM Tris-HCl, pH 8.0, at 37°C); 0.00177 mM for (S)-tert-butyl 7-(2-(hydroxyamino)-2-oxoethoxy)-3-(mtolylcarbamoyl)-3,4-dihydroisoquinoline-2(1H)-carboxylate (in 15 mM Tris-HCl, pH 8.0, at 37°C); 0.00198 mM for (S)-tert-butyl 3-(biphenyl-4-ylcarbamoyl)-7-(2-(hydroxyamino)-2-oxoethoxy)-3,4-dihydroisoquinoline-2(1H)-carboxylate (in 15 mM Tris-HCl, pH 8.0, at 37°C); 0.00221 mM for (S)-N-(biphenyl-4-yl)-7-(2-(hydroxyamino)-2-oxoethoxy)-1,2,3,4-tetrahydroisoquinoline-3-carboxamide (in 15 mM Tris-HCl, pH 8.0, at 37°C); 0.00256 mM for (S)-tert-butyl 3-(4-fluorophenylcarbamoyl)-7-(2-(hydroxyamino)-2-oxoethoxy)-3,4-dihydroisoquinoline-2(1H)-carboxylate (in 15 mM Tris-HCl, pH 8.0, at 37°C); 0.00267 mM for (S)-tert-butyl 7-(2-(hydroxyamino)-2-oxoethoxy)-3-(phenethylcarbamoyl)-3,4-dihydroisoquinoline-2(1H)-carboxylate (in 15 mM Tris-HCl, pH 8.0, at 37°C); 0.00302 mM for (S)-tert-butyl 7-(2-(hydroxyamino)-2-oxoethoxy)-3-(pentylcarbamoyl)-3,4-dihydroisoquinoline-2(1H)-carboxylate (in 15 mM Tris-HCl, pH 8.0, at 37°C); 0.0032 mM for (S)-N-(3-chlorophenyl)-7-(2-(hydroxyamino)-2-oxoethoxy)-1,2,3,4-tetrahydroisoquinoline-3-carboxamide (in 15 mM Tris-HCl, pH 8.0, at 37°C); 0.00323 mM for (S)-N-(4-fluorophenyl)-7-(2-(hydroxyamino)-2-oxoethoxy)-1,2,3,4-tetrahydroisoquinoline-3-carboxamide (in 15 mM Tris-HCl, pH 8.0, at 37°C); 0.00334 mM for (S)-N-(3-chloro-4-fluorophenyl)-7-(2-(hydroxyamino)-2-oxoethoxy)-1,2,3,4-tetrahydroisoquinoline-3-carboxamide (in 15 mM Tris-HCl, pH 8.0, at 37°C); 0.00339 mM for (S)-N-(2,4-dimethylphenyl)-7-(2-(hydroxyamino)-2-oxoethoxy)-1,2,3,4-tetrahydroisoquinoline-3-carboxamide (in 15 mM Tris-HCl, pH 8.0, at 37°C); 0.00341 mM for (S)-tert-butyl 3-(benzylcarbamoyl)-7-(2-(hydroxyamino)-2-oxoethoxy)-3,4-dihydroisoquinoline-2(1H)-carboxylate (in 15 mM Tris-HCl, pH 8.0, at 37°C); 0.00354 mM for (S)-7-(2-(hydroxyamino)-2-oxoethoxy)-N-pentyl-1,2,3,4-tetrahydroisoquinoline-3-carboxamide (in 15 mM Tris-HCl, pH 8.0, at 37°C); 0.00362 mM for (S)-7-(2-(hydroxyamino)-2-oxoethoxy)-N-m-tolyl-1,2,3,4-tetrahydroisoquinoline-3-carboxamide (in 15 mM Tris-HCl, pH 8.0, at 37°C); 0.00378 mM for (S)-tert-butyl 3-(2,4-dimethylphenylcarbamoyl)-7-(2-(hydroxyamino)-2-oxoethoxy)-3,4-dihydroisoquinoline-2(1H)-carboxylate (in 15 mM Tris-HCl, pH 8.0, at 37°C); 0.00382 mM for (S)-7-(2-(hydroxyamino)-2-oxoethoxy)-N-p-tolyl-1,2,3,4-tetrahydroisoquinoline-3-carboxamide (in 15 mM Tris-HCl, pH 8.0, at 37°C); 0.004 mM for (S)-tert-butyl 7-(2-(hydroxyamino)-2-oxoethoxy)-3-(o-tolylcarbamoyl)-3,4-dihydroisoquinoline-2(1H)-carboxylate (in 15 mM Tris-HCl, pH 8.0, at 37°C); 0.00407 mM for (S)-7-(2-(hydroxyamino)-2-oxoethoxy)-N-phenethyl-1,2,3,4-tetrahydroisoquinoline-3-carboxamide (in 15 mM Tris-HCl, pH 8.0, at 37°C); 0.00413 mM for (S)-7-(2-(hydroxyamino)-2-oxoethoxy)-N-o-tolyl-1,2,3,4-tetrahydroisoquinoline-3-carboxamide (in 15 mM Tris-HCl, pH 8.0, at 37°C)
IC50: 0.00425 mM for (S)-tert-butyl 7-(2-(hydroxyamino)-2-oxoethoxy)-3-(naphthalen-1-ylcarbamoyl)-3,4-dihydroisoquinoline-2(1H)-carboxylate (in 15 mM Tris-HCl, pH 8.0, at 37°C); 0.00442 mM for (S)-tert-butyl 3-(hexylcarbamoyl)-7-(2-(hydroxyamino)-2-oxoethoxy)-3,4-dihydroisoquinoline-2(1H)-carboxylate (in 15 mM Tris-HCl, pH 8.0, at 37°C); 0.00458 mM for (S)-tert-butyl 3-(tert-butylcarbamoyl)-7-(2-(hydroxyamino)-2-oxoethoxy)-3,4-dihydroisoquinoline-2(1H)-carboxylate (in 15 mM Tris-HCl, pH 8.0, at 37°C); 0.0051 mM for (S)-N-benzyl-7-(2-(hydroxyamino)-2-oxoethoxy)-1,2,3,4-tetrahydroisoquinoline-3-carboxamide hydrochloride (in 15 mM Tris-HCl, pH 8.0, at 37°C); 0.00557 mM for (S)-7-(2-(hydroxyamino)-2-oxoethoxy)-N-(4-methoxyphenyl)-1,2,3,4-tetrahydroisoquinoline-3-carboxamide (in 15 mM Tris-HCl, pH 8.0, at 37°C); 0.00577 mM for (S)-N-hexyl-7-(2-(hydroxyamino)-2-oxoethoxy)-1,2,3,4-tetrahydroisoquinoline-3-carboxamide (in 15 mM Tris-HCl, pH 8.0, at 37°C); 0.00821 mM for (S)-7-(2-(hydroxyamino)-2-oxoethoxy)-N-phenyl-1,2,3,4-tetrahydroisoquinoline-3-carboxamide hydrochloride (in 15 mM Tris-HCl, pH 8.0, at 37°C); 0.01217 mM for (S)-N-tert -butyl-7-(2-(hydroxyamino)-2-oxoethoxy)-1,2,3,4-tetrahydroisoquinoline-3-carboxamide (in 15 mM Tris-HCl, pH 8.0, at 37°C); 0.05 mM for (S)-benzyl 7-(2-(hydroxyamino)-2-oxoethoxy)-3-(phenylcarbamoyl)-3,4-dihydroisoquinoline-2(1H)-carboxylate (IC50 above 0.05 mM, in 15 mM Tris-HCl, pH 8.0, at 37°C); 0.05 mM for (S)-benzyl 3-(biphenyl-4-ylcarbamoyl)-7-(2-(hydroxyamino)-2-oxoethoxy)-3,4-dihydroisoquinoline-2(1H)-carboxylate (IC50 above 0.05 mM, in 15 mM Tris-HCl, pH 8.0, at 37°C)
Names used: HDAC8

Davies, G.F.; Ross, A.R.; Arnason, T.G.; Juurlink, B.H.; Harkness, T.A. Troglitazone inhibits histone deacetylase activity in breast cancer cells (2010), Cancer Lett., 288, 236-250.
Organisms: Homo sapiens
Substrates and products: N-acetyl-lysine-histone H3 + H2O -> histone H3 + acetate (deacetylation occurs at Lys9 and Lys23)
Inhibitors (-): PXD101; sodium butyrate; trichostatin A; troglitazone
Source tissue: breast cancer cell; MCF-7 cell; MDA-MB-231 cell
Names used: HDAC; HDAC1; HDAC2

Liu, R.; Wang, L.; Chen, G.; Katoh, H.; Chen, C.; Liu, Y.; Zheng, P. FOXP3 up-regulates p21 expression by site-specific inhibition of histone deacetylase 2/histone deacetylase 4 association to the locus (2009), Cancer Res., 69, 2252-2259.
Organisms: Homo sapiens
Substrates and products: N-acetyl-lysine-histone H3 + H2O -> acetate + histone H3
Inhibitors (-): FOXP (FOXP3 specifically inhibits binding of histone deacetylase 2 and 4 to the site and increases local histone H3 acetylation)
Function: malfunction (short hairpin-RNA silencing of either HDAC2 or HDAC4 is sufficient to induce p21 expression)
Source tissue: MCF-7 cell
Names used: HDAC2; HDAC4; histone deacetylase 2; histone deacetylase 4

Nian, H.; Bisson, W.H.; Dashwood, W.M.; Pinto, J.T.; Dashwood, R.H. Alpha-keto acid metabolites of organoselenium compounds inhibit histone deacetylase activity in human colon cancer cells (2009), Carcinogenesis, 30, 1416-1423.
Organisms: Homo sapiens
Protein: HDAC8 (Q9BY41)
Substrates and products: N-acetyl-lysine-histone H3 + H2O -> acetate + histone H3
Inhibitors (-): alpha-keto-gamma-methylselenobutyrate (causes dose-dependent inhibition of HDAC activity, HDAC1 shows about 80% residual activity at 2 mM, HDAC8 shows less than 60% residual activity at 2 mM); beta-methylselenopyruvate (causes dose-dependent inhibition of HDAC activity, competitive inhibitor of HDAC8, HDAC1 shows about 30% residual activity at 2 mM, HDAC8 shows less than 30% residual activity at 2 mM); Butyrate; methylselenocysteine and selenomethionine have little or no inhibitory activity up to 2 mM
IC50: 0.02 mM for beta-methylselenopyruvate (HDAC8, at 37°C, pH not specified in the publication)
Localisation: nucleus
Source tissue: colonic cancer cell; HCT-116 cell; HT-29 cell
Names used: HDAC1; HDAC8

Hui, S.; Brunt, K.; Husain, M. Temporal and spatial regulation of histone deacetylase-7 and beta-catenin in endothelial cells (2010), Circ. Res., 106, 1180-1183.
Organisms: Homo sapiens
Substrates and products: HDAC7 binds directly to beta-catenin in the cytoplasm of endothelial cells
Function: malfunction (HDAC7 knockdown causes increased nuclear beta-catenin, decreased transcription of HDAC7, decreased expression of E2F2, cyclin-D1 and cyclin-E2, and increased retinoblastoma protein); physiological function (HDAC7 overexpression has the ability to trump vascular endothelial growth factor signaling to inhibit endothelial cell proliferation, overexpression of HDAC7 leads to decreased nuclear beta-catenin and decreased activity of beta-catenin-dependent effectors and an associated inhibition of endothelial cell proliferation)
Source tissue: endothelial cell
Names used: HDAC7; histone deacetylase-7

Fiesel, F.C.; Voigt, A.; Weber, S.S.; Van den Haute, C.; Waldenmaier, A.; Goerner, K.; Walter, M.; Anderson, M.L.; Kern, J.V.; Rasse, T.M.; Schmidt, T.; Springer, W.; Kirchner, R.; Bonin, M.; Neumann, M.; Baekelandt, V.; Alunni-Fabbroni, M.; Schulz, J.B.; Kahle, P.J. Knockdown of transactive response DNA-binding protein (TDP-43) downregulates histone deacetylase 6 (2010), EMBO J., 29, 209-221.
Organisms: Homo sapiens
Substrates and products: acetyl-tubulin + H2O -> tubulin + acetate (major HDAC6 substrate)
Function: physiological function (HDAC6 is necessary for protein aggregate formation and degradation)
Expression: down-regulated (knockdown of transactive response DNA-binding protein TDP-43 downregulates histone deacetylase 6 mRNA and protein expression and reduces HDAC6 enzyme activity in non-neuronal as well as in neuronal cells)
Source tissue: HEK-293-EBNA cell; SH-SY5Y cell
Names used: HDAC6; histone deacetylase 6

Halbert, J.; Ayong, L.; Equinet, L.; Le Roch, K.; Hardy, M.; Goldring, D.; Reininger, L.; Waters, N.; Chakrabarti, D.; Doerig, C. A Plasmodium falciparum transcriptional cyclin-dependent kinase-related kinase with a crucial role in parasite proliferation associates with histone deacetylase activity (2010), Eukaryot. Cell, 9, 952-959.
Organisms: Plasmodium falciparum
Natural substrates and products: N-acetyl-lysine-histone H1 + H2O -> acetate + histone H1
Cofactors: NAD+
Inhibitors (-): the CDK-related kinase 3-associated HDAC activities are sensitive to the class I/II HDAC inhibitor trichostatin A and to the sirtuin inhibitor nicotinamide; trichostatin A
Names used: HDAC

Hong, S.; Derfoul, A.; Pereira-Mouries, L.; Hall, D.J. A novel domain in histone deacetylase 1 and 2 mediates repression of cartilage-specific genes in human chondrocytes (2009), FASEB J., 23, 3539-3552.
Organisms: Homo sapiens
Inhibitors (-): trichostatin A
Function: malfunction (HDAC1 and HDAC2 with carboxy-terminal domains deleted, retain enzymatic activity but are unable to repress cartilage gene expression); physiological function (HDAC1 and HDAC2 repress aggrecan and collagen 2(alpha1) expression but differ in their repression of collagen 9(alpha1), collagen 11(alpha1), dermatopontin, and cartilage oligomeric matrix protein. Carboxy-terminal domains of HDAC1 and HDAC2 are not required for enzymatic activity in vitro but are required for optimal deacetylation in vivo and repression of cartilage-specific gene expression)
Expression: up-regulated (HDAC1 and HDAC2 protein levels are elevated in chondrocytes from osteoarthritic patients)
Source tissue: chondrocyte
Names used: HDAC1; HDAC2; histone deacetylase 1; histone deacetylase 2

Hayashi, A.; Horiuchi, A.; Kikuchi, N.; Hayashi, T.; Fuseya, C.; Suzuki, A.; Konishi, I.; Shiozawa, T. Type-specific roles of histone deacetylase (HDAC) overexpression in ovarian carcinoma: HDAC1 enhances cell proliferation and HDAC3 stimulates cell migration with downregulation of E-cadherin (2010), Int. J. Cancer, 127, 1332-1346.
Organisms: Homo sapiens
Substrates and products: Fluor de Lys HDAC substrate + H2O -> ?
Inhibitors (-): apicidin; suberoylanilide hydroxamic acid; trichostatin A
Function: malfunction (suppression of HDAC3 reduces the migration and induces the expression of E-cadherin in ovarian cancer cells); physiological function (HDAC1 enhances cell proliferation of ovarian cancer cells, the expression of HDAC1 and HDAC2 is correlated with the proliferation marker Ki-67 expression, and HDAC3 stimulates cell migration with downregulation of E-cadherin in ovarian carcinoma)
Expression: up-regulated (the immunohistochemical expression of nuclear HDAC1, HDAC2 and HDAC3 proteins increases stepwise in benign, borderline and malignant tumors of ovarian carcinoma. Cytoplasmic expression of HDAC1, 2 and 3 is significantly increased in carcinomas compared with benign tumors)
Localisation: cytoplasm (cytoplasmic expression of HDAC1, 2 and 3 is significantly increased in carcinomas compared with benign tumors); nucleus
Source tissue: A-2780 cell; A2780/CDDP cell; ES-2 cell; IGROV-1 cell; ovarian carcinoma cell; OVCAR-3 cell; SKOV-3 cell; TOV-112D cell
Names used: HDAC1; HDAC2; HDAC3

Luo, Y.; Jian, W.; Stavreva, D.; Fu, X.; Hager, G.; Bungert, J.; Huang, S.; Qiu, Y. Trans-regulation of histone deacetylase activities through acetylation (2009), J. Biol. Chem., 284, 34901-34910.
Organisms: Homo sapiens
Substrates and products: N-acetyl-lysine-histone H3 + H2O -> acetate + histone H3; N-acetyl-lysine-histone H4 + H2O -> acetate + histone H4
Inhibitors (-): acetylated histone deacetylase 1 (the activity of HDAC2 is inhibited by acetylated HDAC1)
Function: physiological function (HDAC2 and HDAC1 are required for glucocorticoid receptor-mediated gene activation. HDAC2, however, is regulated through a different mechanism from that of HDAC1. Acetylated HDAC1 can trans-regulate HDAC2 through heterodimerization. Both HDAC1 and HDAC2 are required for mouse mammary tumor virus transcription)
Post-translational modification: acetylation (HDAC, but not HDAC2 is acetylated by p300)
Variants: K432R (the HDAC1 mutant only partially loses acetylation modification); R433K (the HDAC2 mutant is only acetylated at low levels)
Names used: HDAC1; HDAC2

Doyle, K.; Fitzpatrick, F.A. Redox signaling, alkylation (carbonylation) of conserved cysteines inactivates class I histone deacetylases 1, 2, and 3 and antagonizes their transcriptional repressor function (2010), J. Biol. Chem., 285, 17417-17424.
Organisms: Homo sapiens
Substrates and products: acetylated histone + H2O -> acetate + histone
Inhibitors (-): 15-deoxy-DELTA12,14-prostaglandin J2-biotin (maximal inhibition of recombinant HDAC3 in complex with CoR1 is 50%); 4-hydroxy-2-nonenal (maximal inhibition of recombinant HDAC3 in complex with CoR1 is 70%); sodium butyrate; trichostatin A
IC50: 0.008 mM for trichostatin A (recombinant HDAC3 in complex with CoR1, pH and temperature not specified in the publication); 0.013 mM for sodium butyrate (recombinant HDAC3 in complex with CoR1, pH and temperature not specified in the publication); 0.098 mM for 15-deoxy-DELTA12,14-prostaglandin J2-biotin (recombinant HDAC3 in complex with CoR1, pH and temperature not specified in the publication); 0.14 mM for 4-hydroxy-2-nonenal (recombinant HDAC3 in complex with CoR1, pH and temperature not specified in the publication)
Function: malfunction (alkylation (carbonylation) of conserved cysteine residues in HDAC1, -2 and -3 antagonizes their deacetylase activity and transcriptional co-repressor function)
Expression: down-regulated (redox signaling, alkylation (carbonylation) of conserved cysteines inactivates class I histone deacetylases 1, 2, and 3. Covalent modification at Cys261 and Cys273 in HDAC1, coincides with attenuation of histone deacetylase activity)
Source tissue: A-549 cell; HCT-116 cell; HEK-293 cell; HL-60 cell
Post-translational modification: cyclopentenone prostaglandins covalently alkylate (carbonylate) class I HDAC1, -2, and -3
Variants: C261S (the single mutant forms about 70% less covalent adduct with 5-deoxy-DELTA12,14-prostaglandin J2-biotin compared to the wild type enzyme); C261S/C273S (the double mutant shows about 95% less alkylation by 0.005 mM 5-deoxy-DELTA12,14-prostaglandin J2-biotin compared to the wild type enzyme); C273S (the single mutant forms about 70% less covalent adduct with 5-deoxy-DELTA12,14-prostaglandin J2-biotin compared to the wild type enzyme)
Names used: class I histone deacetylase; HDAC1; HDAC2; HDAC3

Gantt, S.L.; Joseph, C.G.; Fierke, C.A. Activation and inhibition of histone deacetylase 8 by monovalent cations (2010), J. Biol. Chem., 285, 6036-6043.
Organisms: Homo sapiens
Substrates and products: Fluor de Lys H4-AcK16 + H2O -> ?; Fluor de Lys HDAC8 substrate + H2O -> ?
Metals and ions: K+ (K+ bound to monovalent cation site 2 enhances catalytic activity of HDAC8 45fold with maximal deacetylase activity observed at 10 mM KCl. K+ is the predominant monovalent cation bound to HDAC8 in vivo, K+ binding to site 1 enhances the affinity of HDAC8 for suberoylanilide hydroxamic acid); Na+ (Na+ binds more weakly to both monovalent cation sites and activates HDAC8 to a lesser extent than K+)
Inhibitors (-): K+ (K+ bound to monovalent cation site 1 inhibits catalytic activity of HDAC8 (11fold less active with two K+ ions bound compared to one K+ ion bound), partial inhibition at high KCl); suberoylanilide hydroxamic acid
Variants: D176A (the mutation increases the K1/2 for potassium inhibition by more than 40fold); H142A (the mutation increases the K1/2 for potassium inhibition by more than 40fold)
Oxidation stability: Co(2+)-HDAC8 is stable in the presence of oxygen
Names used: HDAC8; histone deacetylase 8

Ontoria, J.M.; Altamura, S.; Di Marco, A.; Ferrigno, F.; Laufer, R.; Muraglia, E.; Palumbi, M.C.; Rowley, M.; Scarpelli, R.; Schultz-Fademrecht, C.; Serafini, S.; Steinkuehler, C.; Jones, P. Identification of novel, selective, and stable inhibitors of class II histone deacetylases. Validation studies of the inhibition of the enzymatic activity of HDAC4 by small molecules as a novel approach for cancer therapy (2009), J. Med. Chem., 52, 6782-6789.
Organisms: Homo sapiens
Natural substrates and products: N-acetyl-lysine-histone H3 + H2O -> acetate + histone H3
Substrates and products: alpha-tubulin + H2O -> acetate + ?
Inhibitors (-): 1-[5-(2,3-dihydro-1,4-benzodioxin-6-yl)thiophen-2-yl]-2,2,2-trifluoroethanone; 1-[5-(4-acetylphenyl)thiophen-2-yl]-2,2,2-trifluoroethanone; 2,2,2-trifluoro-1-(2-phenyl-1,3-thiazol-5-yl)ethanone; 2,2,2-trifluoro-1-(4-phenylthiophen-2-yl)ethanone; 2,2,2-trifluoro-1-(5-phenylthiophen-2-yl)ethanone; 2,2,2-trifluoro-1-(5-[3-[(methylsulfonyl)methyl]-1,2,4-oxadiazol-5-yl]thiophen-2-yl)ethanone (potent inhibitor of HDAC4 and shows more than 100fold selectivity overHDAC1); 2,2,2-trifluoro-1-(5-[3-[(propylsulfonyl)methyl]-1,2,4-oxadiazol-5-yl]thiophen-2-yl)ethanone; 2,2,2-trifluoro-1-(5-[3-[(thiophen-2-ylsulfonyl)methyl]-1,2,4-oxadiazol-5-yl]thiophen-2-yl)ethanone; 2,2,2-trifluoro-1-[5-(1H-indol-5-yl)thiophen-2-yl]ethanone; 2,2,2-trifluoro-1-[5-(2-methoxyphenyl)thiophen-2-yl]ethanone; 2,2,2-trifluoro-1-[5-(3-methoxyphenyl)thiophen-2-yl]ethanone; 2,2,2-trifluoro-1-[5-(3-[[(4-fluorobenzyl)sulfonyl]methyl]-1,2,4-oxadiazol-5-yl)thiophen-2-yl]ethanone; 2,2,2-trifluoro-1-[5-(4-methoxyphenyl)thiophen-2-yl]ethanone; 2,2,2-trifluoro-1-[5-(pyridin-2-yl)thiophen-2-yl]ethanone; 2,2,2-trifluoro-1-[5-(quinoxalin-6-yl)thiophen-2-yl]ethanone; 3-[5-(trifluoroacetyl)thiophen-2-yl]benzoic acid (the inhibitor shows 40fold selectivity for HDAC4 and 180fold for HDAC6 against HDAC1); 4-[5-(trifluoroacetyl)thiophen-2-yl]benzoic acid; 4-[5-(trifluoroacetyl)thiophen-2-yl]benzonitrile; 3-[5-(trifluoroacetyl)thiophen-2-yl]benzoic acid shows no inhibition of HDAC1 at 0.01 mM, 2,2,2-trifluoro-1-[5-(pyridin-2-yl)thiophen-2-yl]ethanone is inactive against HDAC6, 2,2,2-trifluoro-1-[5-(1H-indol-5-yl)thiophen-2-yl]ethanone is essentially inactive against HDAC1 and 4; N-methyl-N-(quinoxalin-6-ylmethyl)-5-(trifluoroacetyl)thiophene-2-carboxamide
IC50: 0.000015 mM for 2,2,2-trifluoro-1-[5-(quinoxalin-6-yl)thiophen-2-yl]ethanone (HDAC6, pH and temperature not specified in the publication); 0.000024 mM for 2,2,2-trifluoro-1-(5-[3-[(methylsulfonyl)methyl]-1,2,4-oxadiazol-5-yl]thiophen-2-yl)ethanone (HDAC4, pH and temperature not specified in the publication); 0.000027 mM for 4-[5-(trifluoroacetyl)thiophen-2-yl]benzoic acid (HDAC6, pH and temperature not specified in the publication); 0.000029 mM for 1-[5-(4-acetylphenyl)thiophen-2-yl]-2,2,2-trifluoroethanone (HDAC6, pH and temperature not specified in the publication); 0.00003 mM for 2,2,2-trifluoro-1-(5-[3-[(propylsulfonyl)methyl]-1,2,4-oxadiazol-5-yl]thiophen-2-yl)ethanone (HDAC4, pH and temperature not specified in the publication); 0.000035 mM for 2,2,2-trifluoro-1-(5-[3-[(thiophen-2-ylsulfonyl)methyl]-1,2,4-oxadiazol-5-yl]thiophen-2-yl)ethanone (HDAC4, pH and temperature not specified in the publication); 0.000037 mM for 1-[5-(2,3-dihydro-1,4-benzodioxin-6-yl)thiophen-2-yl]-2,2,2-trifluoroethanone (HDAC6, pH and temperature not specified in the publication); 0.000041 mM for 4-[5-(trifluoroacetyl)thiophen-2-yl]benzonitrile (HDAC6, pH and temperature not specified in the publication); 0.00006 mM for 2,2,2-trifluoro-1-[5-(3-[[(4-fluorobenzyl)sulfonyl]methyl]-1,2,4-oxadiazol-5-yl)thiophen-2-yl]ethanone (HDAC4, pH and temperature not specified in the publication); 0.00007 mM for 3-[5-(trifluoroacetyl)thiophen-2-yl]benzoic acid (HDAC6, pH and temperature not specified in the publication); 0.000089 mM for N-methyl-N-(quinoxalin-6-ylmethyl)-5-(trifluoroacetyl)thiophene-2-carboxamide (HDAC6, pH and temperature not specified in the publication); 0.000098 mM for N-methyl-N-(quinoxalin-6-ylmethyl)-5-(trifluoroacetyl)thiophene-2-carboxamide (HDAC4, pH and temperature not specified in the publication); 0.00011 mM for 2,2,2-trifluoro-1-[5-(4-methoxyphenyl)thiophen-2-yl]ethanone (HDAC4, pH and temperature not specified in the publication); 0.00013 mM for 2,2,2-trifluoro-1-(2-phenyl-1,3-thiazol-5-yl)ethanone (HDAC4, pH and temperature not specified in the publication); 0.00016 mM for 4-[5-(trifluoroacetyl)thiophen-2-yl]benzonitrile (HDAC4, pH and temperature not specified in the publication); 0.00016 mM for 2,2,2-trifluoro-1-[5-(quinoxalin-6-yl)thiophen-2-yl]ethanone (HDAC4, pH and temperature not specified in the publication); 0.00017 mM for 2,2,2-trifluoro-1-(5-phenylthiophen-2-yl)ethanone (HDAC6, pH and temperature not specified in the publication); 0.00021 mM for 2,2,2-trifluoro-1-(2-phenyl-1,3-thiazol-5-yl)ethanone (HDAC6 pH and temperature not specified in the publication); 0.00023 mM for 2,2,2-trifluoro-1-(5-[3-[(methylsulfonyl)methyl]-1,2,4-oxadiazol-5-yl]thiophen-2-yl)ethanone (HDAC6, pH and temperature not specified in the publication); 0.00024 mM for 2,2,2-trifluoro-1-(5-[3-[(propylsulfonyl)methyl]-1,2,4-oxadiazol-5-yl]thiophen-2-yl)ethanone (HDAC6, pH and temperature not specified in the publication); 0.00031 mM for 3-[5-(trifluoroacetyl)thiophen-2-yl]benzoic acid (HDAC4, pH and temperature not specified in the publication); 0.00052 mM for 2,2,2-trifluoro-1-(5-[3-[(thiophen-2-ylsulfonyl)methyl]-1,2,4-oxadiazol-5-yl]thiophen-2-yl)ethanone (HDAC6, pH and temperature not specified in the publication); 0.00054 mM for 2,2,2-trifluoro-1-[5-(pyridin-2-yl)thiophen-2-yl]ethanone (HDAC4, pH and temperature not specified in the publication); 0.00058 mM for N-methyl-N-(quinoxalin-6-ylmethyl)-5-(trifluoroacetyl)thiophene-2-carboxamide (HDAC1, pH and temperature not specified in the publication); 0.0007 mM for 2,2,2-trifluoro-1-[5-(3-[[(4-fluorobenzyl)sulfonyl]methyl]-1,2,4-oxadiazol-5-yl)thiophen-2-yl]ethanone (HDAC6, pH and temperature not specified in the publication); 0.00091 mM for 2,2,2-trifluoro-1-[5-(quinoxalin-6-yl)thiophen-2-yl]ethanone (HDAC1, pH and temperature not specified in the publication); 0.001 mM for 2,2,2-trifluoro-1-[5-(4-methoxyphenyl)thiophen-2-yl]ethanone (IC50 above 0.001 mM, HDAC1, pH and temperature not specified in the publication)
IC50: 0.001 mM for 2,2,2-trifluoro-1-[5-(pyridin-2-yl)thiophen-2-yl]ethanone (IC50 above 0.001 mM, HDAC1, pH and temperature not specified in the publication); 0.001 mM for 2,2,2-trifluoro-1-[5-(4-methoxyphenyl)thiophen-2-yl]ethanone (IC50 above 0.001 mM, HDAC6, pH and temperature not specified in the publication); 0.001 mM for 2,2,2-trifluoro-1-[5-(pyridin-2-yl)thiophen-2-yl]ethanone (IC50 above 0.001 mM, HDAC6, pH and temperature not specified in the publication); 0.0019 mM for 2,2,2-trifluoro-1-(4-phenylthiophen-2-yl)ethanone (HDAC6, pH and temperature not specified in the publication); 0.0022 mM for 2,2,2-trifluoro-1-(5-[3-[(propylsulfonyl)methyl]-1,2,4-oxadiazol-5-yl]thiophen-2-yl)ethanone (HDAC1, pH and temperature not specified in the publication); 0.0025 mM for 4-[5-(trifluoroacetyl)thiophen-2-yl]benzoic acid (HDAC1, pH and temperature not specified in the publication); 0.0027 mM for 2,2,2-trifluoro-1-(5-[3-[(methylsulfonyl)methyl]-1,2,4-oxadiazol-5-yl]thiophen-2-yl)ethanone (HDAC1, pH and temperature not specified in the publication); 0.0027 mM for 4-[5-(trifluoroacetyl)thiophen-2-yl]benzonitrile (HDAC1, pH and temperature not specified in the publication); 0.0028 mM for 2,2,2-trifluoro-1-(5-phenylthiophen-2-yl)ethanone (HDAC4, pH and temperature not specified in the publication); 0.0031 mM for 2,2,2-trifluoro-1-[5-(3-methoxyphenyl)thiophen-2-yl]ethanone (HDAC6, pH and temperature not specified in the publication); 0.0032 mM for 2,2,2-trifluoro-1-(4-phenylthiophen-2-yl)ethanone (HDAC4, pH and temperature not specified in the publication); 0.0037 mM for 2,2,2-trifluoro-1-(2-phenyl-1,3-thiazol-5-yl)ethanone (HDAC1, pH and temperature not specified in the publication); 0.0038 mM for 2,2,2-trifluoro-1-[5-(3-methoxyphenyl)thiophen-2-yl]ethanone (HDAC4, pH and temperature not specified in the publication); 0.0039 mM for 2,2,2-trifluoro-1-(5-[3-[(thiophen-2-ylsulfonyl)methyl]-1,2,4-oxadiazol-5-yl]thiophen-2-yl)ethanone (HDAC1, pH and temperature not specified in the publication); 0.005 mM for 2,2,2-trifluoro-1-[5-(1H-indol-5-yl)thiophen-2-yl]ethanone (IC50 above 0.005 mM, HDAC6, pH and temperature not specified in the publication); 0.0063 mM for 2,2,2-trifluoro-1-[5-(2-methoxyphenyl)thiophen-2-yl]ethanone (HDAC6, pH and temperature not specified in the publication); 0.0066 mM for 2,2,2-trifluoro-1-[5-(3-[[(4-fluorobenzyl)sulfonyl]methyl]-1,2,4-oxadiazol-5-yl)thiophen-2-yl]ethanone (HDAC1, pH and temperature not specified in the publication); 0.01 mM for 2,2,2-trifluoro-1-(4-phenylthiophen-2-yl)ethanone (IC50 above 0.01 mM, HDAC1, pH and temperature not specified in the publication); 0.01 mM for 2,2,2-trifluoro-1-[5-(3-methoxyphenyl)thiophen-2-yl]ethanone (IC50 above 0.01 mM, HDAC1, pH and temperature not specified in the publication); 0.01 mM for 2,2,2-trifluoro-1-[5-(2-methoxyphenyl)thiophen-2-yl]ethanone (IC50 above 0.01 mM, HDAC1, pH and temperature not specified in the publication); 0.01 mM for 1-[5-(4-acetylphenyl)thiophen-2-yl]-2,2,2-trifluoroethanone (IC50 above 0.01 mM, HDAC1, pH and temperature not specified in the publication); 0.01 mM for 2,2,2-trifluoro-1-[5-(1H-indol-5-yl)thiophen-2-yl]ethanone (IC50 above 0.01 mM, HDAC1, pH and temperature not specified in the publication); 0.01 mM for 1-[5-(2,3-dihydro-1,4-benzodioxin-6-yl)thiophen-2-yl]-2,2,2-trifluoroethanone (IC50 above 0.01 mM, HDAC1, pH and temperature not specified in the publication); 0.01 mM for 2,2,2-trifluoro-1-[5-(2-methoxyphenyl)thiophen-2-yl]ethanone (IC50 above 0.01 mM, HDAC4, pH and temperature not specified in the publication); 0.01 mM for 2,2,2-trifluoro-1-[5-(1H-indol-5-yl)thiophen-2-yl]ethanone (IC50 above 0.01 mM, HDAC4, pH and temperature not specified in the publication); 0.01 mM for 1-[5-(2,3-dihydro-1,4-benzodioxin-6-yl)thiophen-2-yl]-2,2,2-trifluoroethanone (IC50 above 0.01 mM, HDAC4, pH and temperature not specified in the publication); 0.0128 mM for 3-[5-(trifluoroacetyl)thiophen-2-yl]benzoic acid (HDAC1, pH and temperature not specified in the publication)
IC50: 0.02 mM for 2,2,2-trifluoro-1-(5-phenylthiophen-2-yl)ethanone (IC50 above 0.02 mM, HDAC1, pH and temperature not specified in the publication); 0.072 mM for 1-[5-(4-acetylphenyl)thiophen-2-yl]-2,2,2-trifluoroethanone (HDAC4, pH and temperature not specified in the publication); 0.074 mM for 4-[5-(trifluoroacetyl)thiophen-2-yl]benzoic acid (HDAC4, pH and temperature not specified in the publication)
Source tissue: HCT-116 cell
Names used: HDAC1 (class I histone deacetylase); HDAC4 (class II histone deacetylase); HDAC6 (class II histone deacetylase)